CNPY2: innate immunity interactions
Curated in InnateDB. Organism: Homo sapiens.

HIF1A interacts with CNPY2 (physical association; CNPY2 dna). chromatin immunoprecipitation assay, vascular associated smooth muscle cell, PMID 25589425